Reaction: H2O + Arg-Leu <-> L-Leucine + Arginine (SABIO-RK)

Solanum lycopersicum: leucyl aminopeptidase (EC 3.4.11.1), LAPA1 (Q10712). Source: Specificity of the wound-induced leucine aminopeptidase (LAP-A) of tomato activity on dipeptide and tripeptide substrates (PMID 10672029).
  H2O + Arg-Leu => Arginine + L-Leucine; activated by Mn2+; rate law Michaelis-Menten; recombinant; pH 9.2, 37 °C; concentration(Arg-Leu) 0.0005 to 0.008 M, kcat 323 s^-1, Vmax 0.00551 ± 0.0001733 mol s^-1 g^-1, Km(Arg-Leu) 0.0014 ± 0.0003 M, concentration(Mn2+) 0.005 M